Relations of Homo sapiens PCYT1B in Comparative Toxicogenomics Database, through Pathway Commons
Pathway Commons computed the links between genes from records about chemicals. Many just mean that two genes share a chemical or a treatment in the cited papers.

PCYT1B has its expression controlled by NOG [PMID 27188386].
PCYT1B is affected by CGP 52608 [PMID 28238834]; Delta(9)-tetrahydrocannabinol [PMID 29691375]; S-(1,2-dichlorovinyl)-L-cysteine [PMID 35811015]; acrylamide [PMID 32763439]; all-trans-retinoic acid [PMID 21934132]; benzo[a]pyrene [PMID 27901495]; birabresib [PMID 35486664]; caffeine [PMID 35688186]; cyclosporin A [PMID 25562108]; dorsomorphin [PMID 27188386]; doxorubicin [PMID 29803840]; lipopolysaccharide [PMID 35811015]; methylmercury chloride [PMID 23103053, 28001369]; phenylmercury acetate [PMID 26272509, 27188386]; sodium arsenite [PMID 24570342, 33939924, 37682722]; sunitinib [PMID 31533062]; trichostatin A [PMID 24935251]; urethane [PMID 28818685]; valproic acid [PMID 23179753, 24383497, 26272509, 27188386]; vorinostat [PMID 27188386].
PCYT1B is in a complex with CAPRIN1; RORA.